MetR - Comamonadaceae
Comamonadaceae, RegPrecise 3

Biological process: Methionine biosynthesis
Effector: Homocysteine
Regulator family: LysR
Regulator type: Transcription factor
Genomes: Acidovorax sp. JS42 (2 genes); Verminephrobacter eiseniae EF01-2 (2 genes); Delftia acidovorans SPH-1 (1 genes); Comamonas testosteroni KF-1 (2 genes); Variovorax paradoxus S110 (2 genes)
Most common sites: TTTCGTTTGAATCAT, ATGATTCAAACGAAA, ATTAGAAATATTCAA, TTGAATATTTCTAAT, ATGAATACTATTCAA, TTGAATAGTATTCAT

Regulated gene orthologs, most conserved first:
- metR (Homocysteine-responsive transcriptional regulator of methionine metabolism, LysR family): 5 of 5 genomes (Ajs_1631, Veis_4448, Daci_5860, CtesDRAFT_5279, Vapar_3249)
- metE (5-methyltetrahydropteroyltriglutamate--homocysteine methyltransferase (EC 2.1.1.14)): 4 of 5 genomes (Ajs_1630, Veis_4447, CtesDRAFT_5278, Vapar_3248)
